Automatic matches of the figure's words to Homo sapiens gene names (unchecked): MTOR, SIRT3, SIRT1, RHEB, SOD2, ULK1

Caption: Autophagy regulatory signaling pathways are involved in the pathological process of osteoarthritis/rheumatoid arthritis (OA/RA). (A) The AMPK/SIRT signaling pathway in OA chondrocytes regulates the mitochondrial function, mitophagy and mitochondrial biogenesis and defenses against excessive ROS mediated by superoxide dismutase 2/Parkin/ peroxisome proliferator-activated receptor gamma coactivator-1α (SOD2/Parkin/PGC-1α). (B) The phosphatidylinositol 3-kinase/protein kinase B/mTOR (PI3K/AKT/mTOR) signaling pathway. Cytokines or growth factors (such as insulin) activate AKT signaling via PI3K through binging to insulin receptor substrate protein (IRS). Activated AKT inhibits TSC1/2 complex activity on Rheb, stimulating the activation of mTOR, which deactivates the ULK1/mATG13/FIP200 protein kinase complex, autophagy regulator and Beclin-1 regulator to prevent autophagosome formation.
Paper: The Role of Autophagy and Mitophagy in Bone Metabolic Disorders. Shuai Wang, et al. Int J Biol Sci. 2020;16(14):2675-2691. PMC7415419, F6
Pathway figure: Autophagy regulatory signaling pathways are involved in the pathological process of osteoarthritis/rheumatoid arthritis (OA/RA)
